Regulon: NanR regulon
Species: Corynebacterium aurimucosum ATCC 700975
Database: RegPrecise 3
Biological process: Sialic acid utilization
Effector: N-acetylneuraminic acid
Regulator family: GntR/Others
Regulator locus tag: cauri_0611
Regulog: NanR - Corynebacteriaceae
Regulator type: Transcription factor
Size: 2 genes in 2 operons
Method: comparative genomics reconstruction; positions are relative to the first gene's start codon

Regulated operons:
- nanA. Site: AAGAGACGTATGATGTCTTAT at -58 (score 5.7). Genes: nanA (cauri_0609): N-acetylneuraminate lyase (EC 2.5.1.56).
- nanR. Sites: AGAATACATCAGACGTCTGAT at -159 (score 5.6); ATCAGACGTCTGATGTGTGAA at -152 (score 6). Genes: nanR (cauri_0611): Sialic acid utilization transcriptional regulator NanR, GntR family.
